GNRH2: pathway-derived functional interactions
Reactome functional interaction network. Organism: Homo sapiens.

GNRH2 is acted on by [catalysis, shared input] CYSLTR1, CYSLTR2.
GNRH2 is functionally linked, without direction, to [same complex, shared input] GNA11, GNA14, GNA15, GNAQ, GNB1, GNG2, GNRHR, GNRHR2.